Regulator: PLCG2
Type: protein
Organism: Homo sapiens
Identifier: P16885
Protein name: 1-phosphatidylinositol 4,5-bisphosphate phosphodiesterase gamma-2

Targets:
PLCG2 up-regulates Apoptosis (phenotype) (indirect). PMID 29430764
PLCG2 up-regulates Macrophage_differentiation (phenotype) (indirect). PMID 24890514
PLCG2 down-regulates Proliferation (phenotype) (indirect). PMID 29430764
PLCG2 up-regulates the quantity of 1,2-diacyl-sn-glycerol (small molecule) by chemical modification. PMID 23000145
PLCG2 up-regulates the quantity of 1D-myo-inositol 1,4,5-trisphosphate (small molecule) by chemical modification. PMID 23000145
PLCG2 down-regulates the quantity of 1-phosphatidyl-1D-myo-inositol 4,5-bisphosphate (small molecule) by chemical modification. PMID 23000145
PLCG2 stabilizes CDKN1A by phosphorylation at Ser146. PMID 31575057